Organism: Homo sapiens
Source: CORUM
Cell line: human thyroid membranes
Purification: coimmunoprecipitation
Reference: PMID 7919999

Subunits (1):
- TPO (thyroid peroxidase): Thyroid peroxidase; 2 copies

Complex: TPO homodimer
Thyroid peroxidase (TPO) is a enzyme localized in the apical membrane of thyroid follicular cells involved in the biosynthesis of thyroid hormone.
Functions: plasma membrane; thyroid hormone generation
Disease: Patients with autoimmune thyroid disease showed higher rates of the homodimer than the monomer.
Drugs: Using enzyme activity experiments, it was shown that carbimazole and propylthiouracil inhibit the activity of thyroid peroxidase (PMID: 1278093).
